Organism: Streptococcus pneumoniae (strain 70585)

Sub-pathway: GMP from XMP (L-Gln route)
Step 1 of 1: GMP synthase [glutamine-hydrolyzing], gene guaA (SP70585_1485), UniProt C1C842, EC 6.3.5.2
  XMP + L-glutamine + ATP + H2O = GMP + L-glutamate + AMP + diphosphate + 2 H(+) [RHEA:11680]
  Evidence for the pathway: by sequence model

Pathway: GMP biosynthesis (purine metabolism) in Streptococcus pneumoniae (strain 70585).
